Relations of Homo sapiens BPHL in Comparative Toxicogenomics Database, through Pathway Commons

BPHL is affected by 2-methylcholine [PMID 21179406]; aflatoxin B1 [PMID 19770486, 20106945, 22100608, 27153756]; all-trans-retinoic acid [PMID 33167477]; antimycin A [PMID 33512557]; aristolochic acid A [PMID 33212167]; atrazine [PMID 22378314]; benzo[a]pyrene [PMID 22316170, 27901495, 32234424]; bisphenol A [PMID 25181051, 30903817, 34186270]; cadmium atom [PMID 24376830, 35301059]; cisplatin [PMID 27392435]; copper(II) sulfate [PMID 19549813]; cyclosporin A [PMID 20106945, 23830897, 25562108, 27989131]; deguelin [PMID 33512557]; doxorubicin [PMID 26873546, 29803840]; fenpyroximate [PMID 33512557]; methylmercury chloride [PMID 28001369]; nickel atom [PMID 25583101]; paracetamol [PMID 25704631, 29067470]; perfluorononanoic acid [PMID 32588087]; perfluorooctanoic acid [PMID 26879310, 36326898]; picoxystrobin [PMID 33512557]; sodium arsenite [PMID 22714537]; sunitinib [PMID 31533062]; tebufenpyrad [PMID 33512557]; temozolomide [PMID 31758290].
BPHL is affected by thapsigargin [PMID 22378314]; thifluzamide [PMID 33512557]; trichostatin A [PMID 28542535]; tunicamycin [PMID 22378314]; valproic acid [PMID 25979313, 29154799].